Reaction: NADP+ + Sinapyl alcohol <-> H+ + NADPH + Sinapoyl aldehyde (SABIO-RK)
Pathways: Biosynthesis of secondary metabolites; Metabolic pathways; Phenylpropanoid biosynthesis
KEGG Reaction: R03918
MetaNetX Reaction: MNXR108526
Rhea Reaction: 45706
MetaCyc Reaction: RXN-1125

Arabidopsis thaliana: cinnamyl-alcohol dehydrogenase (EC 1.1.1.195).
  H+ + NADPH + Sinapoyl aldehyde => NADP+ + Sinapyl alcohol; rate law Michaelis-Menten; recombinant; pH 6.25, 30 °C; Km(Sinapoyl aldehyde) 0.000274 M, kcat 0.72 s^-1, concentration(unknown compound) 0.008 to 0.36 mg/ml, Vmax 9.2e-06 katal g^-1, concentration(NADPH) 0.0004 M, kcat/Km(Sinapoyl aldehyde) 2600 M^-1 s^-1, concentration(Sinapoyl aldehyde) 7.6e-05 to 0.0004 M
  Sinapoyl aldehyde + H+ + NADPH => Sinapyl alcohol + NADP+; rate law Michaelis-Menten; recombinant; pH 6.25, 30 °C; kcat 13.72 s^-1, Vmax 0.000177 katal g^-1, concentration(Sinapoyl aldehyde) 7e-06 to 0.0004 M, concentration(unknown compound) 0.008 to 0.36 mg/ml, kcat/Km(Sinapoyl aldehyde) 7e+05 M^-1 s^-1, concentration(NADPH) 0.0004 M, Km(Sinapoyl aldehyde) 2e-05 M
  H+ + Sinapoyl aldehyde + NADPH => Sinapyl alcohol + NADP+; rate law Michaelis-Menten; recombinant; pH 6.25, 30 °C; concentration(NADPH) 0.0004 M, Km(Sinapoyl aldehyde) 0.002161 M, kcat/Km(Sinapoyl aldehyde) 1800 M^-1 s^-1, Vmax 4.81e-05 katal g^-1, concentration(unknown compound) 0.008 to 0.36 mg/ml, concentration(Sinapoyl aldehyde) 7.6e-05 to 0.0004 M, kcat 3.93 s^-1
  H+ + NADPH + Sinapoyl aldehyde => NADP+ + Sinapyl alcohol; rate law Michaelis-Menten; recombinant; pH 6.25, 30 °C; concentration(Sinapoyl aldehyde) 7.6e-05 to 0.0004 M, kcat 0.74 s^-1, Km(Sinapoyl aldehyde) 0.000629 M, Vmax 9.1e-06 katal g^-1, concentration(NADPH) 0.0004 M, concentration(unknown compound) 0.008 to 0.36 mg/ml, kcat/Km(Sinapoyl aldehyde) 1200 M^-1 s^-1
  H+ + Sinapoyl aldehyde + NADPH => Sinapyl alcohol + NADP+; rate law Michaelis-Menten; recombinant; pH 6.25, 30 °C; concentration(unknown compound) 0.008 to 0.36 mg/ml, concentration(Sinapoyl aldehyde) 7.6e-05 to 0.0004 M, Km(Sinapoyl aldehyde) 0.000313 M, Vmax 6e-07 katal g^-1, kcat/Km(Sinapoyl aldehyde) 150 M^-1 s^-1, kcat 0.05 s^-1, concentration(NADPH) 0.0004 M
Arabidopsis thaliana: cinnamyl-alcohol dehydrogenase (EC 1.1.1.195), CAD8 (Q02972). Source: Functional reclassification of the putative cinnamyl alcohol dehydrogenase multigene family in Arabidopsis (PMID 14745009).
  Sinapoyl aldehyde + H+ + NADPH => NADP+ + Sinapyl alcohol; cofactor Zn2+; rate law Michaelis-Menten; recombinant; pH 6.25, 30 °C; concentration(NADPH) 0.0004 M, Vmax 2.89e-05 katal g^-1, kcat 2.25 s^-1, kcat/Km(Sinapoyl aldehyde) 2500 M^-1 s^-1, concentration(Sinapoyl aldehyde) 7.6e-05 to 0.0004 M, concentration(unknown compound) 0.008 to 0.36 mg/ml, Km(Sinapoyl aldehyde) 0.000898 M
Oryza sativa: cinnamyl-alcohol dehydrogenase (EC 1.1.1.195), CAD2 (Q6ZHS4). Source: GOLD HULL AND INTERNODE2 encodes a primarily multifunctional cinnamyl-alcohol dehydrogenase in rice (PMID 16443696).
  NADPH + H+ + Sinapoyl aldehyde => Sinapyl alcohol + NADP+; tissue root; rate law Michaelis-Menten; recombinant; pH 8.8, 30 °C; specific enz. activity 5.95e-05 ± 7e-07 katal g^-1, Vmax 8.7e-05 ± 8.1e-06 katal g^-1, concentration(NADPH) 0.0002 M, Km(Sinapoyl aldehyde) 2.08e-05 ± 2.3e-06 M, concentration(unknown compound) 0.002 mg/ml, kcat 3.4 ± 0.3 s^-1, concentration(Sinapoyl aldehyde) 1e-05 to 0.0002 M, kcat/Km(Sinapoyl aldehyde) 1.615e+05 M^-1 s^-1
Populus tremuloides: cinnamyl-alcohol dehydrogenase (EC 1.1.1.195), Q94G59. Source: Structural and kinetic basis for substrate selectivity in Populus tremuloides sinapyl alcohol dehydrogenase (PMID 15829607).
  H+ + Sinapoyl aldehyde + NADPH => Sinapyl alcohol + NADP+; rate law Substrate inhibition; recombinant; pH 6.25, 30 °C; kcat 40.57 s^-1, Ki(Sinapyl alcohol) 3.62e-05 ± 8.6e-06 M, concentration(unknown compound) 4.93e-09 M, Vmax 2e-07 ± 1.333e-08 M s^-1, concentration(Sinapoyl aldehyde) 0 to 0.0008 M, Km(Sinapoyl aldehyde) 2.86e-05 ± 3.6e-06 M, concentration(NADPH) 0.0004 M, kcat/Km(Sinapoyl aldehyde) 1.418e+06 M^-1 s^-1
  NADPH + H+ + Sinapoyl aldehyde => NADP+ + Sinapyl alcohol